Pathway figure: Schematic overview of the multiple signaling pathways to apoptosis, necroptosis and autophagy
Paper: Necroptotic Cell Death Signaling and Execution Pathway: Lessons from Knockout Mice. José Belizário, et al. Mediators Inflamm. 2015;2015:128076. PMC4600508, F2
Candidate Homo sapiens genes, from OCR of the figure and alias matching: TNF, TRADD, FADD, RIPK3, BID, MLKL
Candidate Mus musculus genes, from OCR of the figure and alias matching: Tnf, Tradd, Fadd, Ripk3, Bid, Mlkl

Caption: Schematic overview of the multiple signaling pathways to apoptosis, necroptosis and autophagy. TNF-α binding to TNFR causes the assembly of a membrane-proximal supramolecular complex including (but not limited to) TRADD, FADD, and RIPK1 (receptor interacting protein kinase 1). Recruitment and activation of caspase-8 play a crucial role in initiation of apoptotic or necrotic cell death. Active caspase-8 cleaves Bid, generating tBid, with together with Bax and Bak promote the mitochondria outer membrane permeabilization (MOMP) allowing the release of cytochrome c. Cleavage of both RIP1 and RIP3 by caspase-8 leads to apoptosis, whereas phosphorylation of RIP1 and RIP3 protein kinases causes their activation and in turn the recruitment of MLKL (mixed lineage kinase domain-like). MLKL is phosphorylated by RIP3 and initiated structural changes that led to its insertion in the plasma membrane and formation channels. MLKL channels increase Na+ influx, osmotic pressure, and membrane rupture, ending with cell death by necroptosis. Membrane rupture promotes the release of cellular contents and, in particular, various endogenous DAMPs. Various chemotherapeutical drugs, chemical and biological stressors, cause mitochondrial dysfunctions and consequently increase the level of ROS (reactive oxygen species, ROS) generation and collapse of electrochemical gradient, which compromise the ADP/ATP exchange transporter. High Ca2+ upload in the matrix favors the transient or irreversible opening or closure of the outer/inner mitochondrial permeability transition pore complex (MPTPC) that is well known to participate in the mitochondrial permeability transition (MPT). This is accompanied by mitochondrial depolarization, loss of membrane potential (ΔΨm), and massive swelling due to influx of ions and water into the matrix. Depending on the extension of cell injury, the cells undergo apoptosis, necrosis, or autophagy programs. Autophagy of damaged organelles constitutes a survival response that prevents cell death. VDAC: the voltage-dependent anion channel, also known as porin; DAMPs: damaged associated-molecular patterns; TNFα: tumor necrosis factor α; TNFR: tumor necrosis factor receptor; FADD: Fas-associated death domain protein; Z-VAD.fmk: Z-Val-Ala-Asp(OMe)-fluoromethylketone; LMP: lysosomal membrane permeabilization; PTPC: permeability transition pore complex; Smac: second mitochondria-derived activator of caspase.
